A biochemical reaction

## Equation
(E)-1-(Glutathione-S-yl)-omega-(methylthio)alkylhydroximate + H2O <=> (E)-1-(L-Cysteinylglycine-S-yl)-N-hydroxy-omega-(methylsulfanyl)alkane-1-imine + L-Glutamate

## Compounds
H2O (C00001, H2O)
L-Glutamate (C00025, C5H9NO4)
(E)-1-(Glutathione-S-yl)-omega-(methylthio)alkylhydroximate (C21539, C14H24N4O7S2(CH2)n)
(E)-1-(L-Cysteinylglycine-S-yl)-N-hydroxy-omega-(methylsulfanyl)alkane-1-imine (C21662, C9H17N3O4S2(CH2)n)

## Substrate-product pairs
(E)-1-(Glutathione-S-yl)-omega-(methylthio)alkylhydroximate / (E)-1-(L-Cysteinylglycine-S-yl)-N-hydroxy-omega-(methylsulfanyl)alkane-1-imine (RC00064)
L-Glutamate / (E)-1-(Glutathione-S-yl)-omega-(methylthio)alkylhydroximate (RC00090)

Name of this reaction: (E)-1-(glutathione-S-yl)-omega-(methylthio)alkylhydroximate gamma-glutamylhydrolase
KEGG reaction R11792

## Enzymes
glucosinolate gamma-glutamyl hydrolase (EC 3.4.19.16)

## Orthologs
glucosinolate gamma-glutamyl hydrolase (GGP, K22314): Arabidopsis AT2G23960, AT2G23970, GGP1, AT4G30540, GGP3

## Cross-references
RHEA: 52759
